Pathway: fatty acid beta-oxidation
Organism: Photobacterium profundum (strain SS9)

Class: Lipid metabolism

Member: 3-ketoacyl-CoA thiolase, gene fadA (PBPRA0063), UniProt Q6LW07, EC 2.3.1.16
  an acyl-CoA + acetyl-CoA = a 3-oxoacyl-CoA + CoA [RHEA:21564]
  Location: Cytoplasm
  Function: Catalyzes the final step of fatty acid oxidation in which acetyl-CoA is released and the CoA ester of a fatty acid two carbons shorter is formed.
  Evidence for the pathway: by sequence model
Member: Fatty acid oxidation complex subunit alpha, gene fadB (PBPRA0064), UniProt Q6LW06, EC 4.2.1.17, 5.1.2.3, 5.3.3.8, 1.1.1.35
  a (3S)-3-hydroxyacyl-CoA + NAD(+) = a 3-oxoacyl-CoA + NADH + H(+) [RHEA:22432]
  a (3S)-3-hydroxyacyl-CoA = a (2E)-enoyl-CoA + H2O [RHEA:16105]
  a 4-saturated-(3S)-3-hydroxyacyl-CoA = a (3E)-enoyl-CoA + H2O [RHEA:20724]
  (3S)-3-hydroxybutanoyl-CoA = (3R)-3-hydroxybutanoyl-CoA [RHEA:21760]
  a (3Z)-enoyl-CoA = a 4-saturated (2E)-enoyl-CoA [RHEA:45900]
  a (3E)-enoyl-CoA = a 4-saturated (2E)-enoyl-CoA [RHEA:45228]
  Evidence for the pathway: by sequence model
Member: 3-ketoacyl-CoA thiolase, gene fadI (PBPRA0961), UniProt Q6LTK4, EC 2.3.1.16
  an acyl-CoA + acetyl-CoA = a 3-oxoacyl-CoA + CoA [RHEA:21564]
  Location: Cytoplasm
  Function: Catalyzes the final step of fatty acid oxidation in which acetyl-CoA is released and the CoA ester of a fatty acid two carbons shorter is formed.
  Evidence for the pathway: by sequence model
Member: Fatty acid oxidation complex subunit alpha, gene fadJ (PBPRA0962), UniProt Q6LTK3, EC 4.2.1.17, 5.1.2.3, 1.1.1.35
  a (3S)-3-hydroxyacyl-CoA = a (2E)-enoyl-CoA + H2O [RHEA:16105]
  a 4-saturated-(3S)-3-hydroxyacyl-CoA = a (3E)-enoyl-CoA + H2O [RHEA:20724]
  a (3S)-3-hydroxyacyl-CoA + NAD(+) = a 3-oxoacyl-CoA + NADH + H(+) [RHEA:22432]
  (3S)-3-hydroxybutanoyl-CoA = (3R)-3-hydroxybutanoyl-CoA [RHEA:21760]
  Location: Cytoplasm
  Function: Catalyzes the formation of a hydroxyacyl-CoA by addition of water on enoyl-CoA. Also exhibits 3-hydroxyacyl-CoA epimerase and 3-hydroxyacyl-CoA dehydrogenase activities.
  Evidence for the pathway: by sequence model
